STARD3NL: innate immunity interactions
Curated in InnateDB. Organism: Homo sapiens.

STARD3NL interacts with ELAVL1 (physical association; STARD3NL rna). anti bait coimmunoprecipitation, epithelial cell, cervical cancer cell line, PMID 19322201